Testosterone (made or released through Hsd17b3)
Organism: Mus musculus

Receptors in cell-cell communication lists:
1. Ar (Androgen receptor): listed by CellChatDB v2; Testosterone signalling; non-protein signaling